MNXR122140: [methyl-Co(III) methylamine-specific corrinoid protein]:coenzyme M methyltransferase

Reaction: a [methyl-Co(III) methylamine-specific corrinoid protein] + coenzyme M = H(+) + methyl-coenzyme M + a [Co(I) methylamine-specific corrinoid protein]
Mass and charge balanced.
Compounds:
- a [methyl-Co(III) methylamine-specific corrinoid protein] (MNXM12255; metacycM:Methylated-MtmC-Proteins), C55H82CoN14O9*2, charge 1, SMILES [*]N[C@@H](CC1=CNC=[N+]1[Co-3]123(C)N4C5=C(C)C6=[N+]1C(=CC1=[N+]2C(=C(C)C2=[N+]3[C@@](C)([C@H]4[C@H](CC(N)=O)[C@@]5(C)CCC(=O)NC[C@@H](C)O)[C@@](C)(CC(N)=O)[C@@H]2CCC(N)=O)[C@@](C)(CC(N)=O)[C@@H]1CCC(N)=O)C(C)(C)[C@@H]6CCC(N)=O)C([*])=O
- coenzyme M (MNXM399; chebi:58319), C2H5O3S2, charge -1, SMILES O=S(=O)([O-])CCS
- H(+) (MNXM1; mnx:PROTON), H, charge 1, SMILES [H+]
- methyl-coenzyme M (MNXM671; chebi:58286), C3H7O3S2, charge -1, SMILES CSCCS(=O)(=O)[O-]
- a [Co(I) methylamine-specific corrinoid protein] (MNXM8886; metacycM:MtmC-Proteins), C54H79CoN14O9*2, charge 0, SMILES [*]N[C@@H](CC1=CNC=[N+]1[Co-4]123N4C5=C(C)C6=[N+]1C(=CC1=[N+]2C(=C(C)C2=[N+]3[C@@](C)([C@H]4[C@H](CC(N)=O)[C@@]5(C)CCC(=O)NC[C@@H](C)O)[C@@](C)(CC(N)=O)[C@@H]2CCC(N)=O)[C@@](C)(CC(N)=O)[C@@H]1CCC(N)=O)C(C)(C)[C@@H]6CCC(N)=O)C([*])=O
EC numbers: 2.1.1.247 ([methyl-Co(III) methylamine-specific corrinoid protein]:coenzyme M methyltransferase)

The same reaction in each source database:
- MetaCyc RXN-8099: a [methyl-Co(III) methylamine-specific corrinoid protein] + coenzyme M => methyl-CoM + a [Co(I) methylamine-specific corrinoid protein] + H+
- ModelSEED rxn24609 ([methyl-Co(III) methylamine-specific corrinoid protein]:coenzyme M methyltransferase; RXN-8099.c): CoM + Methylated-MtmC-Proteins = H+ + Methyl CoM + MtmC-Proteins
